ModelSEED biochemistry: compounds

1-(9Z,12Z,15Z-octadecatrienoyl)-2-acyl-sn-glycero-3-phosphocholine (cpd39268): formula C27H47NO8PR, charge 0; SMILES *C(=O)O[C@H](COC(=O)CCCCCCC/C=C\C/C=C\C/C=C\CC)COP(=O)([O-])OCC[N+](C)(C)C; ChEBI 167147; reaction: O2 + 2 H+ + 1-(9Z,12Z-octadecadienoyl)-2-acyl-sn-glycero-3-phosphocholine + 2 Fe(II)-[cytochrome b5] <=> 2 H2O + 1-(9Z,12Z,15Z-octadecatrienoyl)-2-acyl-sn-glycero-3-phosphocholine + 2 Fe(III)-[cytochrome b5] (rxn56100)
1-(9Z,12Z-octadecadienoyl)-2-acyl-sn-glycero-3-phosphocholine (cpd39269): formula C27H49NO8PR, charge 0; SMILES *C(=O)O[C@H](COC(=O)CCCCCCC/C=C\C/C=C\CCCCC)COP(=O)([O-])OCC[N+](C)(C)C; synonyms a 1-linoleoyl-2-acyl-sn-glycero-3-phosphocholine; a 1-linoleoyl-2-acyl-phosphatidylcholine; MetaCyc 1-Linoleoyl-PC; ChEBI 167148; reaction: O2 + 2 H+ + 1-(9Z,12Z-octadecadienoyl)-2-acyl-sn-glycero-3-phosphocholine + 2 Fe(II)-[cytochrome b5] <=> 2 H2O + 1-(9Z,12Z,15Z-octadecatrienoyl)-2-acyl-sn-glycero-3-phosphocholine + 2 Fe(III)-[cytochrome b5] (rxn56100)
1-acyl-2-(9Z,12Z-octadecadienoyl)-3-[alpha-D-galactosyl-(1->6)-beta-D-galactosyl]-sn-glycerol (cpd39270): formula C34H57O15R, charge 0; SMILES *C(=O)OC[C@H](CO[C@@H]1O[C@H](CO[C@H]2O[C@H](CO)[C@H](O)[C@H](O)[C@H]2O)[C@H](O)[C@H](O)[C@H]1O)OC(=O)CCCCCCC/C=C\C/C=C\CCCCC; ChEBI 167149; reaction: O2 + 2 H+ + 1-acyl-2-(9Z,12Z-octadecadienoyl)-3-[alpha-D-galactosyl-(1->6)-beta-D-galactosyl]-sn-glycerol + 2 reduced [2Fe-2S]-[ferredoxin] <=> 2 H2O + 1-acyl-2-(9Z,12Z,15Z-octadecatrienoyl)-3-[alpha-D-galactosyl-(1->6)-beta-D-galactosyl]-sn-glycerol + 2 oxidized [2Fe-2S]-[ferredoxin] (rxn56101)
1-(9Z,12Z-octadecadienoyl)-2-acyl-3-[alpha-D-galactosyl-(1->6)-beta-D-galactosyl]-sn-glycerol (cpd39271): formula C34H57O15R, charge 0; SMILES *C(=O)O[C@H](COC(=O)CCCCCCC/C=C\C/C=C\CCCCC)CO[C@@H]1O[C@H](CO[C@H]2O[C@H](CO)[C@H](O)[C@H](O)[C@H]2O)[C@H](O)[C@H](O)[C@H]1O; ChEBI 167150; reaction: O2 + 2 H+ + 1-(9Z,12Z-octadecadienoyl)-2-acyl-3-[alpha-D-galactosyl-(1->6)-beta-D-galactosyl]-sn-glycerol + 2 reduced [2Fe-2S]-[ferredoxin] <=> 2 H2O + 1-(9Z,12Z,15Z-octadecatrienoyl)-2-acyl-3-[alpha-D-galactosyl-(1->6)-beta-D-galactosyl]-sn-glycerol + 2 oxidized [2Fe-2S]-[ferredoxin] (rxn56102)
1-(9Z,12Z-octadecadienoyl)-2-acyl-3-[beta-D-galactosyl]-sn-glycerol (cpd39272): formula C28H47O10R, charge 0; SMILES *C(=O)O[C@H](COC(=O)CCCCCCC/C=C\C/C=C\CCCCC)CO[C@@H]1O[C@H](CO)[C@H](O)[C@H](O)[C@H]1O; ChEBI 167151; reaction: O2 + 2 H+ + 1-(9Z,12Z-octadecadienoyl)-2-acyl-3-[beta-D-galactosyl]-sn-glycerol + 2 reduced [2Fe-2S]-[ferredoxin] <=> 2 H2O + 1-(9Z,12Z,15Z-octadecatrienoyl)-2-acyl-3-[beta-D-galactosyl]-sn-glycerol + 2 oxidized [2Fe-2S]-[ferredoxin] (rxn56103)
O-[5'-(adenyl-(5'->3')-adenyl)]-L-tyrosine residue (cpd39273): formula C29H32N11O14P2R2, charge -1; SMILES *[NH2+][C@@H](Cc1ccc(OP(=O)([O-])OC[C@H]2O[C@@H](n3cnc4c(N)ncnc43)[C@H](O)[C@@H]2OP(=O)([O-])OC[C@H]2O[C@@H](n3cnc4c(N)ncnc43)[C@H](O)[C@@H]2O)cc1)C(*)=O; ChEBI 167160
O-[5'-(adenyl-(5'->3')-adenyl-(5'->3')-adenyl)]-L-tyrosine residue (cpd39274): formula C39H43N16O20P3R2, charge -2; SMILES *[NH2+][C@@H](Cc1ccc(OP(=O)([O-])OC[C@H]2O[C@@H](n3cnc4c(N)ncnc43)[C@H](O)[C@@H]2OP(=O)([O-])OC[C@H]2O[C@@H](n3cnc4c(N)ncnc43)[C@H](O)[C@@H]2OP(=O)([O-])OC[C@H]2O[C@@H](n3cnc4c(N)ncnc43)[C@H](O)[C@@H]2O)cc1)C(*)=O; ChEBI 167161
3-oxocholestane (cpd39275): formula C27H46O, charge 0; SMILES CC(C)CCC[C@@H](C)[C@H]1CC[C@H]2[C@@H]3CCC4CC(=O)CC[C@]4(C)[C@H]3CC[C@]12C; InChIKey PESKGJQREUXSRR-ZTPZMMAUSA-N; synonyms 3-ketocholestane; cholestan-3-one; ChEBI 167166; reaction: H2O + Sulfur-Acceptors + 3-oxocholestane <=> 2 H+ + Donor-H2 + 25-hydroxy 3-oxocholestane (rxn56118)
25-hydroxy 3-oxocholestane (cpd39276): formula C27H46O2, charge 0; SMILES C[C@H](CCCC(C)(C)O)[C@H]1CC[C@H]2[C@@H]3CCC4CC(=O)CC[C@]4(C)[C@H]3CC[C@]12C; InChIKey AFBVMKBXEPWMLL-HGUAUECJSA-N; synonyms 25-hydroxy 3-ketocholestane; 25-hydroxycholestan-3-one; ChEBI 167167; reaction: H2O + Sulfur-Acceptors + 3-oxocholestane <=> 2 H+ + Donor-H2 + 25-hydroxy 3-oxocholestane (rxn56118)
2-naphthyl sulfate (cpd39277): formula C10H7O4S, charge -1; SMILES O=S(=O)([O-])Oc1ccc2ccccc2c1; InChIKey HXEZIDSFDHEIIQ-UHFFFAOYSA-M; synonyms naphthalen-2-yl sulfate; ChEBI 167170; reaction: 3-phosphoadenylylsulfate + 2-Naphthol <=> Adenosine 3-5-bisphosphate + H+ + 2-naphthyl sulfate (rxn56115)
bisphenyl A sulfate (cpd39278): formula C15H15O5S, charge -1; SMILES CC(C)(c1ccc(O)cc1)c1ccc(OS(=O)(=O)[O-])cc1; InChIKey DOJJVTGTRZSDLJ-UHFFFAOYSA-M; synonyms 4-[2-(4-hydroxyphenyl)propan-2-yl]phenyl sulfate; bisphenol A hydrogen sulfate(1-); bisphenol A monosulfate(1-); ChEBI 167171; reaction: Adenosine 3-5-bisphosphate + H+ + bisphenyl A sulfate => 3-phosphoadenylylsulfate + Bisphenol A (rxn56117)
4-isopropylphenol (cpd39279): formula C9H12O, charge 0; SMILES CC(C)c1ccc(O)cc1; InChIKey YQUQWHNMBPIWGK-UHFFFAOYSA-N; synonyms 1-hydroxy-4-isopropylbenzene; 4-(1-methylethyl)phenol; 4-(propan-2-yl)phenol; 4-hydroxycumene; p-cumenol; p-hydroxycumene; p-isopropylphenol; ChEBI 167172; reaction: 3-phosphoadenylylsulfate + 4-isopropylphenol <=> Adenosine 3-5-bisphosphate + H+ + 4-isopropylphenyl sulfate (rxn56116)
4-isopropylphenyl sulfate (cpd39280): formula C9H11O4S, charge -1; SMILES CC(C)c1ccc(OS(=O)(=O)[O-])cc1; InChIKey ATVYHUAANHMUAO-UHFFFAOYSA-M; synonyms 4-(propan-2-yl)phenyl sulfate; 4-isopropylphenyl hydrogen sulfate(1-); ChEBI 167173; reaction: 3-phosphoadenylylsulfate + 4-isopropylphenol <=> Adenosine 3-5-bisphosphate + H+ + 4-isopropylphenyl sulfate (rxn56116)
N-[2-(3,4-dihydroxyphenyl)ethyl]-L-glutamine residue (cpd39281): formula C13H17N2O4R2, charge 1; SMILES *[NH2+][C@@H](CCC(=O)NCCc1ccc(O)c(O)c1)C(*)=O; synonyms 5-glutamyl dopamine residue; ChEBI 167175
5-glutamyl noradrenaline residue (cpd39282): formula C13H17N2O5R2, charge 1; SMILES *[NH2+][C@@H](CCC(=O)NC[C@H](O)c1ccc(O)c(O)c1)C(*)=O; synonyms N-[(2R)-2-(3,4-dihydroxyphenyl)-2-hydroxyethyl]-L-glutamine residue; ChEBI 167178
N-[2-(1H-imidazol-4-yl)ethyl]-L-glutamine residue (cpd39283): formula C10H15N4O2R2, charge 1; SMILES *[NH2+][C@@H](CCC(=O)NCCc1c[nH]cn1)C(*)=O; synonyms N(5)-[2-(1H-imidazol-4-yl)ethyl]-L-glutamine residue; N(alpha)-gamma-L-glutamylhistamine residue; ChEBI 167179
deoxyribonucleotide-(2'-deoxyribose)-deoxyribonucleotide residue (cpd39284): formula C15H22O16P3R4, charge -3; SMILES *O[C@H]1C[C@H](*)O[C@@H]1COP(=O)([O-])O[C@H]1C[C@H](O)O[C@@H]1COP(=O)([O-])O[C@H]1C[C@H](*)O[C@@H]1COP(*)(=O)[O-]; ChEBI 167181
GpCpCpA (cpd39285): formula C38H46N16O25P3, charge -3; SMILES Nc1ccn([C@@H]2O[C@H](COP(=O)([O-])O[C@H]3[C@@H](O)[C@H](n4ccc(N)nc4=O)O[C@@H]3COP(=O)([O-])O[C@H]3[C@@H](O)[C@H](n4cnc5c(=O)[nH]c(N)nc54)O[C@@H]3CO)[C@@H](OP(=O)([O-])OC[C@H]3O[C@@H](n4cnc5c(N)ncnc54)[C@H](O)[C@@H]3O)[C@H]2O)c(=O)n1; InChIKey ZWEBKXFMFBISCQ-OOMRTMTCSA-K; synonyms guanosyl-(5'->3')-cytidylyl-(5'->3')-cytidylyl-(5'->3')-adenosine; ChEBI 167197; reaction: H2O + (tRNA)-3'-end (ribonucleoside 5'-phosphate)-(guanosyl 5'-phosphate)-(cytosyl 5'-phosphate)-(cytosyl 5'-phosphate)-(adenosine 5'-phosphate) <=> H+ + GpCpCpA + tRNA 3'-end (ribonucleotide 3'-phosphate) (rxn56123)
3'-end pNpGpCpCpA residue (cpd39286): formula C43H52N16O33P5R2, charge -5; SMILES *[C@@H]1O[C@H](COP(*)(=O)[O-])[C@@H](OP(=O)([O-])OC[C@H]2O[C@@H](n3cnc4c(=O)[nH]c(N)nc43)[C@H](O)[C@@H]2OP(=O)([O-])OC[C@H]2O[C@@H](n3ccc(N)nc3=O)[C@H](O)[C@@H]2OP(=O)([O-])OC[C@H]2O[C@@H](n3ccc(N)nc3=O)[C@H](O)[C@@H]2OP(=O)([O-])OC[C@H]2O[C@@H](n3cnc4c(N)ncnc43)[C@H](O)[C@@H]2O)[C@H]1O; ChEBI 167198
O-[S-(2S,4S,5S)-2-amino-6-(3,4-dihydroxyphenyl)-4-hydroxy-5-(methylamino)hexanoylpantetheine-4'-phosphoryl]serine residue (cpd39287): formula C27H46N5O12PR2S, charge 2; SMILES *[NH2+][C@@H](COP(=O)([O-])OCC(C)(C)[C@@H](O)C(=O)NCCC(=O)NCCSC(=O)[C@@H]([NH3+])C[C@H](O)[C@H](Cc1ccc(O)c(O)c1)[NH2+]C)C(*)=O; ChEBI 167304
O-{S-(2S,4S)-2-amino-4-[(3S)-7,8-dihydroxy-1,2,3,4-tetrahydroisoquinolin-3-yl]-4-hydroxybutanoylpantetheine-4'-phosphoryl}serine residue (cpd39288): formula C27H44N5O12PR2S, charge 2; SMILES *[NH2+][C@@H](COP(=O)([O-])OCC(C)(C)[C@@H](O)C(=O)NCCC(=O)NCCSC(=O)[C@@H]([NH3+])C[C@H](O)[C@@H]1Cc2ccc(O)c(O)c2C[NH2+]1)C(*)=O; ChEBI 167307
N(omega)-(N-acetyl-beta-D-glucosaminyl)-L-arginyl residue (cpd39289): formula C14H27N5O6R2, charge 2; SMILES *[NH2+][C@@H](CCC[NH+]=C(N)N[C@@H]1O[C@H](CO)[C@@H](O)[C@H](O)[C@H]1NC(C)=O)C(*)=O; ChEBI 167322
koraiol (cpd39290): formula C15H26O, charge 0; SMILES CC1(C)C[C@H]2[C@@H]1CC[C@](C)(O)[C@H]1CC[C@]21C; InChIKey CPLGPDHGFNXBOA-JVSQWTDWSA-N; synonyms (1S,2R,5S,6S,9S)-2,6,10,10-tetramethyltricyclo[7.2.0.0(2,5)]undecan-6-ol; korayol; ChEBI 167323; reaction: H2O + Farnesyldiphosphate => PPi + koraiol (rxn56131)
(-)-alpha-acorenol (cpd39291): formula C15H26O, charge 0; SMILES CC1=CC[C@@]2(CC1)[C@H](C)CC[C@H]2C(C)(C)O; InChIKey XDVDHFJMCJWDPI-VNHYZAJKSA-N; ChEBI 167324; reaction: H2O + Farnesyldiphosphate => PPi + (-)-alpha-acorenol (rxn56130)
trichobrasilenol (cpd39292): formula C15H26O, charge 0; SMILES C/C(CO)=C1/CC(C)(C)C[C@@H]2[C@@H]1CC[C@@H]2C; InChIKey DJBXKQSFHIRXRM-JRYBIPSHSA-N; synonyms (2E)-2-[(1S,3aS,7aS)-1,6,6-trimethyloctahydro-4H-inden-4-ylidene]propan-1-ol; 2-[(1S,3aS,4E,7aS)-1,6,6-trimethyl-hexahydro-1H-inden-4-ylidene]propan-1-ol; 2-[(1S,3aS,4E,7aS)-1,6,6-trimethyl-octahydro-1H-inden-4-ylidene]propan-1-ol; ChEBI 167379; reaction: H2O + Farnesyldiphosphate => PPi + trichobrasilenol (rxn56132)
african-3-ene (cpd39293): formula C15H24, charge 0; SMILES CC1=CC[C@@H]2[C@@H]1CC(C)(C)C[C@H]1C[C@]12C; InChIKey LOWGZUQIXFZBPD-KYEXWDHISA-N; ChEBI 167380; reaction: Farnesyldiphosphate => PPi + african-3-ene (rxn56133)
african-1-ene (cpd39294): formula C15H24, charge 0; SMILES C[C@@H]1CC[C@@H]2C1=CC(C)(C)C[C@H]1C[C@]12C; InChIKey FCQGZOYPTSMOOM-NDPMZMCLSA-N; synonyms (1aR,5R,7aS,7bR)-3,3,5,7b-tetramethyl-1H,1aH,2H,3H,5H,6H,7H,7aH,7bH-cyclopropa[e]azulene; (1aR,5R,7aS,7bR)-3,3,5,7b-tetramethyl-1a,2,3,5,6,7,7a,7b-octahydro-1H-cyclopropa[e]azulene; 1-africanene; ChEBI 167381; reaction: Farnesyldiphosphate => PPi + african-1-ene (rxn56134)
pregna-4,9(11)-diene-3,20-dione (cpd39299): formula C21H28O2, charge 0; SMILES CC(=O)[C@H]1CC[C@H]2[C@@H]3CC=C4CC(=O)CC[C@]4(C)C3=CC[C@]12C; InChIKey BTCIPTHZJBJLCE-WRJHFWDFSA-N; ChEBI 16744; reaction: O2 + 2 H+ + Donor-H2 + pregna-4,9(11)-diene-3,20-dione <=> H2O + 9,11alpha-Epoxypregn-4-ene-3,20-dione + Sulfur-Acceptors (rxn49284)
N(omega)-(alpha-L-rhamnosyl)-L-arginyl residue (cpd39300): formula C12H24N4O5R2, charge 2; SMILES *[NH2+][C@@H](CCC[NH+]=C(N)N[C@@H]1O[C@@H](C)[C@H](O)[C@@H](O)[C@H]1O)C(*)=O; ChEBI 167445
2-hexadecanoyl-sn-glycero-3-phospho-(1D-myo-inositol) (cpd39303): formula C25H48O12P, charge -1; SMILES CCCCCCCCCCCCCCCC(=O)O[C@H](CO)COP(=O)([O-])O[C@@H]1[C@H](O)[C@H](O)[C@@H](O)[C@H](O)[C@H]1O; InChIKey NUDRHGDMWNFXMD-OAOCPRPWSA-M; synonyms 2-hexadecanoyl-sn-glycero-3-phospho-(1D-myo-inositol)(1-); LPI()(1-); PI(0:0/16:0)(1-); ChEBI 167448; reaction: H2O + 1,2-dihexadecanoyl-sn-glycero-3-phospho-(1D-myo-inositol) => H+ + Palmitate + 2-hexadecanoyl-sn-glycero-3-phospho-(1D-myo-inositol) (rxn56148)
wortmanamide A (cpd39304): formula C21H36NO4, charge -1; SMILES C[C@@H](O)C/C=C/CCCCCCCC/C=C/C(=O)NCCCCC(=O)[O-]; InChIKey OFAIMODNBSGXLZ-YJLSBPSSSA-M; ChEBI 167452; reaction: 11 NADPH + Acetyl-CoA + 17 H+ + 7 Malonyl-CoA + 5-Aminopentanoate => 6 H2O + 11 NADP + 8 CoA + 7 CO2 + wortmanamide A (rxn56172)
wortmanamide B (cpd39305): formula C23H40NO4, charge -1; SMILES C[C@@H](O)C/C=C/CCCCCCCCCC/C=C/C(=O)NCCCCC(=O)[O-]; InChIKey SHJUILIXISHHRJ-CSTGAESGSA-M; ChEBI 167453; reaction: 13 NADPH + Acetyl-CoA + 20 H+ + 8 Malonyl-CoA + 5-Aminopentanoate => 7 H2O + 13 NADP + 9 CoA + 8 CO2 + wortmanamide B (rxn56173)
O{S-[(4S)-4-methyl-3-oxohexanoyl]pantetheine-4'-phosphoryl}serine residue (cpd39307): formula C21H36N3O10PR2S, charge 0; SMILES *[NH2+][C@@H](COP(=O)([O-])OCC(C)(C)[C@@H](O)C(=O)NCCC(=O)NCCSC(=O)CC(=O)[C@@H](C)CC)C(*)=O; ChEBI 167462